SynGO synapse annotation of Baiap3
GO-CAM causal activity model. Organism: Mus musculus.
Rationale: Electrophysiological evidences show that in mIPSC recordings from WT and Baiap3 KO hypothalamus slices cultured in the presence of diazepam or vehicle control, Baiap3 WT mIPSC amplitudes were significantly smaller than in KO slices, and WT mIPSC rise times were longer than in KO slices. Baiap3 WT slices showed an increase in AP frequency in response to diazepam withdrawal and IPSC amplitudes and IPSC frequencies were increased in Baiap3 WT slices under diazepam withdrawal compared with DMSO-treated WT slices.. Experimental description: Baiap3 mutant mice of mixed 129/Ola;C57BL/6N background were backcrossed for seven more generations to C57BL/6N; all experiments were done with WT and KO littermates of the resulting generation 8

Annotated activities:
1. activity of Baiap3 [knockout, patch-clamp recording: PMID 23698091]
   part of: modulation of chemical synaptic transmission (occurs in GABA-ergic synapse (part of hippocampal formation)) [PMID 23698091]

Gene products: Baiap3